Transport, Inner Membrane in Escherichia coli W (part 3 of 3)
Subsystem of iEC1364_W, a genome-scale metabolic model of Escherichia coli W. It holds 327 reactions and 248 genes.
The model file names no subsystems; reactions are grouped by the subsystem or pathway that their identifiers have in BiGG, VMH, KEGG or MetaCyc, so a group may be only a fragment of its pathway.

reaction | equation | compartment | EC | gene rule | PMID
PA180abcpp: Phosphatidate transport via ABC system (n-C18:0, periplasm) | ATP [cytosol] + H2O [cytosol] + 1,2-dioctadecanoyl-sn-glycerol 3-phosphate [cytosol] → ADP [cytosol] + H+ [cytosol] + 1,2-dioctadecanoyl-sn-glycerol 3-phosphate [periplasm] + Phosphate [cytosol] | several | - | msbA [ECW_m1024] | -
PA181abcpp: Phosphatidate transport via ABC system (n-C18:1, periplasm) | ATP [cytosol] + H2O [cytosol] + 1,2-dioctadec-11-enoyl-sn-glycerol 3-phosphate [cytosol] → ADP [cytosol] + H+ [cytosol] + 1,2-dioctadec-11-enoyl-sn-glycerol 3-phosphate [periplasm] + Phosphate [cytosol] | several | - | msbA [ECW_m1024] | -
PACALDt2rpp: Phenylacetaldehyde reversible transport via proton symport (periplasm) | H+ [periplasm] + Phenylacetaldehyde [periplasm] ⇌ H+ [cytosol] + Phenylacetaldehyde [cytosol] | several | - | - | -
PGP120abcpp: Phosphatidylglycerophosphate transport via ABC system (n-C12:0, periplasm) | ATP [cytosol] + H2O [cytosol] + Phosphatidylglycerophosphate (didodecanoyl, n-C12:0) [cytosol] → ADP [cytosol] + H+ [cytosol] + Phosphatidylglycerophosphate (didodecanoyl, n-C12:0) [periplasm] + Phosphate [cytosol] | several | - | msbA [ECW_m1024] | -
PGP140abcpp: Phosphatidylglycerophosphate transport via ABC system (n-C14:0, periplasm) | ATP [cytosol] + H2O [cytosol] + Phosphatidylglycerophosphate (ditetradecanoyl, n-C14:0) [cytosol] → ADP [cytosol] + H+ [cytosol] + Phosphatidylglycerophosphate (ditetradecanoyl, n-C14:0) [periplasm] + Phosphate [cytosol] | several | - | msbA [ECW_m1024] | -
PGP141abcpp: Phosphatidylglycerophosphate transport via ABC system (n-C14:1, periplasm) | ATP [cytosol] + H2O [cytosol] + Phosphatidylglycerophosphate (ditetradec-7-enoyl, n-C14:1) [cytosol] → ADP [cytosol] + H+ [cytosol] + Phosphatidylglycerophosphate (ditetradec-7-enoyl, n-C14:1) [periplasm] + Phosphate [cytosol] | several | - | msbA [ECW_m1024] | -
PGP160abcpp: Phosphatidylglycerophosphate transport via ABC system (n-C16:0, periplasm) | ATP [cytosol] + H2O [cytosol] + Phosphatidylglycerophosphate (dihexadecanoyl, n-C16:0) [cytosol] → ADP [cytosol] + H+ [cytosol] + Phosphatidylglycerophosphate (dihexadecanoyl, n-C16:0) [periplasm] + Phosphate [cytosol] | several | - | msbA [ECW_m1024] | -
PGP161abcpp: Phosphatidylglycerophosphate transport via ABC system (n-C16:1, periplasm) | ATP [cytosol] + H2O [cytosol] + Phosphatidylglycerophosphate (dihexadec-9-enoyl, n-C16:1) [cytosol] → ADP [cytosol] + H+ [cytosol] + Phosphatidylglycerophosphate (dihexadec-9-enoyl, n-C16:1) [periplasm] + Phosphate [cytosol] | several | - | msbA [ECW_m1024] | -
PGP180abcpp: Phosphatidylglycerophosphate transport via ABC system (n-C18:0, periplasm) | ATP [cytosol] + H2O [cytosol] + Phosphatidylglycerophosphate (dioctadecanoyl, n-C18:0) [cytosol] → ADP [cytosol] + H+ [cytosol] + Phosphatidylglycerophosphate (dioctadecanoyl, n-C18:0) [periplasm] + Phosphate [cytosol] | several | - | msbA [ECW_m1024] | -
PGP181abcpp: Phosphatidylglycerophosphate transport via ABC system (n-C18:1, periplasm) | ATP [cytosol] + H2O [cytosol] + Phosphatidylglycerophosphate (dioctadec-11-enoyl, n-C18:1) [cytosol] → ADP [cytosol] + H+ [cytosol] + Phosphatidylglycerophosphate (dioctadec-11-enoyl, n-C18:1) [periplasm] + Phosphate [cytosol] | several | - | msbA [ECW_m1024] | -
PHEMEabcpp: Protoheme transport via ABC system (periplasm) | ATP [cytosol] + H2O [cytosol] + Protoheme [cytosol] → ADP [cytosol] + H+ [cytosol] + Protoheme [periplasm] + Phosphate [cytosol] | several | 3.6.3.41 | ccmA [ECW_m2401] and ccmB [ECW_m2400] and ccmC [ECW_m2399] and ccmD [ECW_m2398] and ccmE [ECW_m2397] | -
PPALtpp: Propanal transport via channel (periplasm) | Propanal [cytosol] ⇌ Propanal [periplasm] | several | - | - | -
PPAt4pp: Na+/Propionate symporter (periplasm) | Sodium [periplasm] + Propionate (n-C3:0) [periplasm] → Sodium [cytosol] + Propionate (n-C3:0) [cytosol] | several | - | putP [ECW_m1126] | -
PHEt2rpp: L-phenylalanine reversible transport via proton symport (periplasm) | H+ [periplasm] + L-Phenylalanine [periplasm] ⇌ H+ [cytosol] + L-Phenylalanine [cytosol] | several | - | yddG [ECW_m1600] or aroP [ECW_m0109] or pheP [ECW_m0628] | -
PPPNt2rpp: 3-phenylpropionate transport via proton symport, reversible (periplasm) | H+ [periplasm] + Phenylpropanoate [periplasm] ⇌ H+ [cytosol] + Phenylpropanoate [cytosol] | several | - | hcaT [ECW_m2762] | -
PROGLYabcpp: L-Prolinylglycine (Pro-Gly) transport via ABC system (periplasm) | ATP [cytosol] + H2O [cytosol] + L-Prolinylglycine [periplasm] → ADP [cytosol] + H+ [cytosol] + Phosphate [cytosol] + L-Prolinylglycine [cytosol] | several | - | dppA [ECW_m3810] and dppB [ECW_m3809] and dppC [ECW_m3808] and dppD [ECW_m3807] and dppF [ECW_m3806] | -
PROabcpp: L-proline transport via ABC system (periplasm) | ATP [cytosol] + H2O [cytosol] + L-Proline [periplasm] → ADP [cytosol] + H+ [cytosol] + Phosphate [cytosol] + L-Proline [cytosol] | several | - | proV [ECW_m2874] and proW [ECW_m2875] and proX [ECW_m2876] | -
PROt2rpp: L-proline reversible transport via proton symport (periplasm) | H+ [periplasm] + L-Proline [periplasm] ⇌ H+ [cytosol] + L-Proline [cytosol] | several | - | proP [ECW_m4471] | -
PROt4pp: Na+/Proline-L symporter (periplasm) | Sodium [periplasm] + L-Proline [periplasm] → Sodium [cytosol] + L-Proline [cytosol] | several | - | putP [ECW_m1126] | -
PSCLYSt2pp: Psicoselysine transport via proton symport (periplasm) | H+ [periplasm] + Psicoselysine [periplasm] → H+ [cytosol] + Psicoselysine [cytosol] | several | - | frlA [ECW_m3626] | -
PNTOt4pp: Pantothenate sodium symporter (periplasm) | Sodium [periplasm] + (R)-Pantothenate [periplasm] → Sodium [cytosol] + (R)-Pantothenate [cytosol] | several | - | panF [ECW_m3524] | -
PTRCabcpp: Putrescine transport via ABC system (periplasm) | ATP [cytosol] + H2O [cytosol] + Putrescine [periplasm] → ADP [cytosol] + H+ [cytosol] + Phosphate [cytosol] + Putrescine [cytosol] | several | 3.6.3.31 | (potF [ECW_m0962] and potG [ECW_m0963] and potH [ECW_m0964] and potI [ECW_m0965]) or (potA [ECW_m1234] and potB [ECW_m1233] and potC [ECW_m1232] and potD [ECW_m1231]) or (ydcS [ECW_m1568] and ydcT [ECW_m1569] and ydcU [ECW_m1570] and ydcV [ECW_m1571]) | -
PTRCORNt7pp: Putrescine/ornithine antiporter (periplasm) | Ornithine [cytosol] + Putrescine [periplasm] ⇌ Ornithine [periplasm] + Putrescine [cytosol] | several | - | potE [ECW_m0742] | -
ARGORNt7pp: Arginine/ornithine antiporter (periplasm) | L-Arginine [periplasm] + Ornithine [cytosol] ⇌ L-Arginine [cytosol] + Ornithine [periplasm] | several | - | ydgI [ECW_m1770] | -
ARGt3pp: L-arginine transport out via proton antiport (cytoplasm to periplasm) | L-Arginine [cytosol] + H+ [periplasm] → L-Arginine [periplasm] + H+ [cytosol] | several | - | argO [ECW_m3178] | -
ARGabcpp: L-arginine transport via ABC system (periplasm) | L-Arginine [periplasm] + ATP [cytosol] + H2O [cytosol] → ADP [cytosol] + L-Arginine [cytosol] + H+ [cytosol] + Phosphate [cytosol] | several | 3.6.3.21 | (argT [ECW_m2499] and hisM [ECW_m2496] and hisP [ECW_m2495] and hisQ [ECW_m2497]) or (artI [ECW_m0971] and artJ [ECW_m0968] and artM [ECW_m0969] and artP [ECW_m0972] and artQ [ECW_m0970]) | -
ARGAGMt7pp: Arginine/agmatine antiport (periplasm) | Agmatine [cytosol] + L-Arginine [periplasm] ⇌ Agmatine [periplasm] + L-Arginine [cytosol] | several | - | adiC [ECW_m4475] | -
ORNabcpp: Ornithine transport via ABC system (periplasm) | ATP [cytosol] + H2O [cytosol] + Ornithine [periplasm] → ADP [cytosol] + H+ [cytosol] + Ornithine [cytosol] + Phosphate [cytosol] | several | 3.6.3.21 | argT [ECW_m2499] and hisM [ECW_m2496] and hisP [ECW_m2495] and hisQ [ECW_m2497] | -
PTRCt2pp: Putrescine transport in via proton symport | H+ [periplasm] + Putrescine [periplasm] → H+ [cytosol] + Putrescine [cytosol] | several | - | puuP [ECW_m1392] or potE [ECW_m0742] | -
PYDAMtpp: Pyridoxamine import | Pyridoxamine [periplasm] → Pyridoxamine [cytosol] | several | - | - | -
PYDXNtpp: Pyridoxine import | Pyridoxine [periplasm] → Pyridoxine [cytosol] | several | - | - | -
PYDXtpp: Pyridoxal import | Pyridoxal [periplasm] → Pyridoxal [cytosol] | several | - | - | -
SBTptspp: D-sorbitol transport via PEP:Pyr PTS (periplasm) | Phosphoenolpyruvate [cytosol] + D-Sorbitol [periplasm] → Pyruvate [cytosol] + D-Sorbitol 6-phosphate [cytosol] | several | - | ptsH [ECW_m2644] and ptsI [ECW_m2645] and srlA [ECW_m2901] and srlB [ECW_m2903] and srlE [ECW_m2902] | -
QUIN2tpp: Quinate transport (periplasm) | Quinate [periplasm] ⇌ Quinate [cytosol] | several | - | - | -
RIBabcpp: D-ribose transport via ABC system (periplasm) | ATP [cytosol] + H2O [cytosol] + D-Ribose [periplasm] → ADP [cytosol] + H+ [cytosol] + Phosphate [cytosol] + D-Ribose [cytosol] | several | 3.6.3.17 | (yjfF [ECW_m4592] and ytfQ [ECW_m4589] and ytfR [ECW_m4590] and ytfT [ECW_m4591]) or (rbsA [ECW_m4052] and Deleted [deleted] and Deleted [deleted] and rbsD [ECW_m4051]) or (Deleted [deleted] and Deleted [deleted] and Deleted [deleted]) | -
SERt2rpp: L-serine reversible transport via proton symport (periplasm) | H+ [periplasm] + L-Serine [periplasm] ⇌ H+ [cytosol] + L-Serine [cytosol] | several | - | sdaC [ECW_m3006] or tdcC [ECW_m3385] | -
SERt4pp: L-serine via sodium symport (periplasm) | Sodium [periplasm] + L-Serine [periplasm] → Sodium [cytosol] + L-Serine [cytosol] | several | - | sstT [ECW_m3356] | -
RMNtpp: L-rhamnose transport via proton symport (periplasm) | H+ [periplasm] + L-Rhamnose [periplasm] → H+ [cytosol] + L-Rhamnose [cytosol] | several | - | rhaT [ECW_m4216] | -
SKMt2pp: Shikimate transport in via proton symport (periplasm) | H+ [periplasm] + Shikimate [periplasm] → H+ [cytosol] + Shikimate [cytosol] | several | - | shiA [ECW_m2153] | -
TAURabcpp: Taurine transport via ABC system (periplasm) | ATP [cytosol] + H2O [cytosol] + Taurine [periplasm] → ADP [cytosol] + H+ [cytosol] + Phosphate [cytosol] + Taurine [cytosol] | several | 3.6.3.36 | tauA [ECW_m0439] and tauB [ECW_m0440] and tauC [ECW_m0441] | -
TDSR1: Thiol:disulfide reductase (DsbC) | Protein disulfide isomerase II (oxidized) [periplasm] + Fused thiol:disulfide interchange protein (reduced) [cytosol] → Protein disulfide isomerase II (reduced) [periplasm] + Fused thiol:disulfide interchange protein (oxidized) [cytosol] | several | - | dsbC [ECW_m3146] and dipZ [ECW_m4497] | -
TDSR2: Thiol:disulfide reductase (DsbG) | Fused thiol:disulfide interchange protein (reduced) [cytosol] + Periplasmic disulfide isomerase/thiol-disulphide oxidase (oxidized) [periplasm] → Fused thiol:disulfide interchange protein (oxidized) [cytosol] + Periplasmic disulfide isomerase/thiol-disulphide oxidase (reduced) [periplasm] | several | - | dipZ [ECW_m4497] and dsbG [ECW_m0660] | -
THMDt2pp: Thymidine transport in via proton symport (periplasm) | H+ [periplasm] + Thymidine [periplasm] → H+ [cytosol] + Thymidine [cytosol] | several | - | nupC [ECW_m2625] or nupG [ECW_m3222] | -
THMabcpp: Thiamine transport via ABC system (periplasm) | ATP [cytosol] + H2O [cytosol] + Thiamin [periplasm] → ADP [cytosol] + H+ [cytosol] + Phosphate [cytosol] + Thiamin [cytosol] | several | - | tbpA [ECW_m0066] and thiP [ECW_m0065] and thiQ [ECW_m0064] | -
TRPt2rpp: L-tryptophan reversible transport via proton symport (periplasm) | H+ [periplasm] + L-Tryptophan [periplasm] ⇌ H+ [cytosol] + L-Tryptophan [cytosol] | several | - | mtr [ECW_m3431] or tnaB [ECW_m4008] or yddG [ECW_m1600] or aroP [ECW_m0109] | -
THYMt3pp: Thymine transport out via proton antiport (periplasm) | H+ [periplasm] + Thymine [cytosol] → H+ [cytosol] + Thymine [periplasm] | several | - | - | -
SUCptspp: Sucrose transport via PEP:Pyr  (periplasm) | Phosphoenolpyruvate [cytosol] + Sucrose [periplasm] → Pyruvate [cytosol] + Sucrose 6-phosphate [cytosol] | several | - | crr [ECW_m2646] and murP [ECW_m2657] and ptsH [ECW_m2644] and ptsI [ECW_m2645] | -
SULFACabcpp: Sulfoacetate transport via ABC system (periplasm) | ATP [cytosol] + H2O [cytosol] + Sulfoacetate [periplasm] → ADP [cytosol] + H+ [cytosol] + Phosphate [cytosol] + Sulfoacetate [cytosol] | several | - | ssuA [ECW_m1046] and ssuB [ECW_m1043] and ssuC [ECW_m1044] | -
TARTt2_3pp: D-tartrate transport via proton symport (3 H) (periplasm) | 3 H+ [periplasm] + D-tartrate [periplasm] → 3 H+ [cytosol] + D-tartrate [cytosol] | several | - | dcuB [ECW_m4483] | -
TREptspp: Trehalose transport via PEP:Pyr PTS (periplasm) | Phosphoenolpyruvate [cytosol] + Trehalose [periplasm] → Pyruvate [cytosol] + Alpha,alpha'-Trehalose 6-phosphate [cytosol] | several | 2.7.1.69 | crr [ECW_m2646] and ptsH [ECW_m2644] and ptsI [ECW_m2645] and treB [ECW_m4601] | -
URAt2pp_copy1: Uracil transport in via proton symport (periplasm) | H+ [periplasm] + Uracil [periplasm] → H+ [cytosol] + Uracil [cytosol] | several | - | uraA [ECW_m2720] | -
URAt2pp_copy2: Uracil transport in via proton symport (periplasm) | H+ [periplasm] + Uracil [periplasm] ⇌ H+ [cytosol] + Uracil [cytosol] | several | - | rutG [ECW_m1116] | -
UREAtpp: Urea transport via facilitate diffusion (periplasm) | Urea [periplasm] ⇌ Urea [cytosol] | several | - | glpF [ECW_m4279] | -
URIt2pp: Uridine transport in via proton symport (periplasm) | H+ [periplasm] + Uridine [periplasm] → H+ [cytosol] + Uridine [cytosol] | several | - | nupC [ECW_m2625] or nupG [ECW_m3222] | -
VALabcpp: L-valine transport via ABC system (periplasm) | ATP [cytosol] + H2O [cytosol] + L-Valine [periplasm] → ADP [cytosol] + H+ [cytosol] + Phosphate [cytosol] + L-Valine [cytosol] | several | - | livF [ECW_m3713] and livG [ECW_m3714] and livH [ECW_m3716] and livJ [ECW_m3721] and livM [ECW_m3715] | -
VALt2rpp: L-valine reversible transport via proton symport (periplasm) | H+ [periplasm] + L-Valine [periplasm] ⇌ H+ [cytosol] + L-Valine [cytosol] | several | - | brnQ [ECW_m0470] or (ygaH [ECW_m2879] and ygaZ [ECW_m2878]) | -
XANt2pp: Xanthine transport in via proton symport (periplasm) | H+ [periplasm] + Xanthine [periplasm] → H+ [cytosol] + Xanthine [cytosol] | several | - | xanP [ECW_m3931] or ygfO [ECW_m3135] | -
XANtpp: Xanthine reversible transport (periplasm) | Xanthine [periplasm] ⇌ Xanthine [cytosol] | several | - | - | -
TYRt2rpp: L-tyrosine reversible transport via proton symport (periplasm) | H+ [periplasm] + L-Tyrosine [periplasm] ⇌ H+ [cytosol] + L-Tyrosine [cytosol] | several | - | yddG [ECW_m1600] or tyrP [ECW_m2081] or aroP [ECW_m0109] or pheP [ECW_m0628] | -
XYLUt2pp: L-xylulose transport in via proton symport (periplasm) | H+ [periplasm] + L-Xylulose [periplasm] → H+ [cytosol] + L-Xylulose [cytosol] | several | - | yiaM [ECW_m3851] and yiaN [ECW_m3852] and yiaO [ECW_m3853] | -
XYLabcpp: D-xylose transport via ABC system (periplasm) | ATP [cytosol] + H2O [cytosol] + D-Xylose [periplasm] → ADP [cytosol] + H+ [cytosol] + Phosphate [cytosol] + D-Xylose [cytosol] | several | - | xylF [ECW_m3840] and xylG [ECW_m3841] and xylH [ECW_m3842] | -
XYLt2pp: D-xylose transport in via proton symport (periplasm) | H+ [periplasm] + D-Xylose [periplasm] → H+ [cytosol] + D-Xylose [cytosol] | several | - | xylE [ECW_m4394] | -
CLBptspp: Cellobiose transport via PEPPyr  periplasm | Cellobiose [periplasm] + Phosphoenolpyruvate [cytosol] → Cellobiose 6 phosphate [cytosol] + Pyruvate [cytosol] | several | - | bcgI [ECW_m1664] and bcgF [ECW_m1665] and bcgE [ECW_m1666] | -
SALCptspp: Salicin transport via PEPPyr  periplasm | Phosphoenolpyruvate [cytosol] + Salicin [periplasm] → Pyruvate [cytosol] + Salicin 6-phosphate [cytosol] | several | - | bcgI [ECW_m1664] and bcgF [ECW_m1665] and bcgE [ECW_m1666] | -
ACGALptspp: N-Acetyl-D-galactosamine transport via PEP:Pyr PTS  (periplasm) | N-Acetyl-D-galactosamine [periplasm] + Phosphoenolpyruvate [cytosol] → N Acetyl D galactosamine 6 phosphate [cytosol] + Pyruvate [cytosol] | several | - | agaV [ECW_m3401] and agaW [ECW_m3402] and agaE [ECW_m3403] and agaF [ECW_m3404] | -
DARBabcpp: D-arabinose transport via ABC system (periplasm) | D Arabinose [periplasm] + ATP [cytosol] + H2O [cytosol] → ADP [cytosol] + D Arabinose [cytosol] + H+ [cytosol] + Phosphate [cytosol] | several | - | araF [ECW_m2075] and araG [ECW_m2074] and araH [ECW_m2073] | -
DARBt2rpp_copy1: D-arabinose transport via proton symport (periplasm) | D Arabinose [periplasm] + H+ [periplasm] ⇌ D Arabinose [cytosol] + H+ [cytosol] | several | - | araE [ECW_m3086] | -
DARBt2rpp_copy2: D-arabinose transport via proton symport (periplasm) | D Arabinose [periplasm] + H+ [periplasm] → D Arabinose [cytosol] + H+ [cytosol] | several | - | nepI [ECW_m1657] | -
ARBabcpp: L-arabinose transport via ABC system (periplasm) | L-Arabinose [periplasm] + ATP [cytosol] + H2O [cytosol] → ADP [cytosol] + L-Arabinose [cytosol] + H+ [cytosol] + Phosphate [cytosol] | several | 3.6.3.17 | araF [ECW_m2075] and araG [ECW_m2074] and araH [ECW_m2073] | -
ARBt2rpp: L-arabinose transport via proton symport (periplasm) | L-Arabinose [periplasm] + H+ [periplasm] ⇌ L-Arabinose [cytosol] + H+ [cytosol] | several | - | araE [ECW_m3086] | -
ARBt3ipp: L-arabinose transport via proton antiport (periplasm) | L-Arabinose [cytosol] + H+ [periplasm] → L-Arabinose [periplasm] + H+ [cytosol] | several | - | nepI [ECW_m1657] | -
CADVtpp: Lysine/Cadaverine antiporter (periplasm) | 1,5-Diaminopentane [cytosol] + H+ [periplasm] + L-Lysine [periplasm] → 1,5-Diaminopentane [periplasm] + H+ [cytosol] + L-Lysine [cytosol] | several | - | cadB [ECW_m4493] | -
LYSt3pp: L-lysine transport out via proton antiport (cytoplasm to periplasm) | H+ [periplasm] + L-Lysine [cytosol] → H+ [cytosol] + L-Lysine [periplasm] | several | - | argO [ECW_m3178] | -
LYSabcpp: L-lysine transport via ABC system (periplasm) | ATP [cytosol] + H2O [cytosol] + L-Lysine [periplasm] → ADP [cytosol] + H+ [cytosol] + L-Lysine [cytosol] + Phosphate [cytosol] | several | 3.6.3.21 | argT [ECW_m2499] and hisM [ECW_m2496] and hisP [ECW_m2495] and hisQ [ECW_m2497] | -
LYSt2pp: L-lysine transport in via proton symport (periplasm) | H+ [periplasm] + L-Lysine [periplasm] → H+ [cytosol] + L-Lysine [cytosol] | several | - | lysP [ECW_m2357] | -
CYSabc2pp: L-cysteine export via ABC system (cytoplasm to periplasm) | ATP [cytosol] + L-Cysteine [cytosol] + H2O [cytosol] → ADP [cytosol] + L-Cysteine [periplasm] + H+ [cytosol] + Phosphate [cytosol] | several | 3.6.3.21 | cydC [ECW_m0996] and cydD [ECW_m0997] | -
CYSabcpp: L-cysteine uptake via ABC system (periplasm) | ATP [cytosol] + L-Cysteine [periplasm] + H2O [cytosol] → ADP [cytosol] + L-Cysteine [cytosol] + H+ [cytosol] + Phosphate [cytosol] | several | 3.6.3.21 | - | -
CYStpp: L-cysteine export via facilitated transport | L-Cysteine [cytosol] → L-Cysteine [periplasm] | several | - | eamB [ECW_m2807] or eamA [ECW_m1668] | -
CITt3pp: Citrate transport out via proton antiport (periplasm) | Citrate [cytosol] + H+ [periplasm] → Citrate [periplasm] + H+ [cytosol] | several | - | - | -
CITt7pp: Citrate transport via succinate antiport (periplasm) | Citrate [periplasm] + Succinate [cytosol] → Citrate [cytosol] + Succinate [periplasm] | several | - | citT [ECW_m0667] | -
SUCCt2_2pp: Succinate transport via proton symport (2 H) (periplasm) | 2 H+ [periplasm] + Succinate [periplasm] → 2 H+ [cytosol] + Succinate [cytosol] | several | - | dctA [ECW_m3791] | -
SUCASPtpp: Succinate:aspartate antiporter (periplasm) | L-Aspartate [periplasm] + Succinate [cytosol] → L-Aspartate [cytosol] + Succinate [periplasm] | several | - | dcuA [ECW_m4499] or dcuB [ECW_m4483] or dcuC [ECW_m0676] | - Closed in the default model.
SUCCt2_3pp: Succintate transport via proton symport (3 H) (periplasm) | 3 H+ [periplasm] + Succinate [periplasm] → 3 H+ [cytosol] + Succinate [cytosol] | several | - | dcuB [ECW_m4483] or dcuA [ECW_m4499] | -
SUCCt3pp: Succinate transport out via proton antiport (periplasm) | H+ [periplasm] + Succinate [cytosol] → H+ [cytosol] + Succinate [periplasm] | several | - | - | -
TARTRt7pp: Tartrate/succinate antiporter (periplasm) | Succinate [cytosol] + L-tartrate [periplasm] ⇌ Succinate [periplasm] + L-tartrate [cytosol] | several | - | ttdT [ECW_m3330] | -
SUCFUMtpp: Succinate:fumarate antiporter (periplasm) | Fumarate [periplasm] + Succinate [cytosol] → Fumarate [cytosol] + Succinate [periplasm] | several | - | dcuB [ECW_m4483] or dcuC [ECW_m0676] or dcuA [ECW_m4499] | - Closed in the default model.
SUCMALtpp: Succinate:malate antiporter (periplasm) | L-Malate [periplasm] + Succinate [cytosol] → L-Malate [cytosol] + Succinate [periplasm] | several | - | dcuA [ECW_m4499] or dcuB [ECW_m4483] or dcuC [ECW_m0676] | - Closed in the default model.
MALt3pp: L-malate transport out via proton antiport (periplasm) | H+ [periplasm] + L-Malate [cytosol] → H+ [cytosol] + L-Malate [periplasm] | several | - | - | -
MALt2_2pp: Malate transport via proton symport (2 H) (periplasm) | 2 H+ [periplasm] + L-Malate [periplasm] → 2 H+ [cytosol] + L-Malate [cytosol] | several | - | dctA [ECW_m3791] | -
MALt2_3pp: Malate transport via proton symport (3 H) (periplasm) | 3 H+ [periplasm] + L-Malate [periplasm] → 3 H+ [cytosol] + L-Malate [cytosol] | several | - | dcuB [ECW_m4483] or dcuA [ECW_m4499] | -
SUCTARTtpp: Succinate:D-tartrate antiporter (periplasm) | Succinate [cytosol] + D-tartrate [periplasm] → Succinate [periplasm] + D-tartrate [cytosol] | several | - | dcuB [ECW_m4483] | - Closed in the default model.
CRNDabcpp: D-carnitine transport via ABC system (periplasm) | ATP [cytosol] + D-Carnitine [periplasm] + H2O [cytosol] → ADP [cytosol] + D-Carnitine [cytosol] + H+ [cytosol] + Phosphate [cytosol] | several | - | proV [ECW_m2874] and proW [ECW_m2875] and proX [ECW_m2876] | -
CRNDt2rpp: D-carnitine outward transport (H+ antiport) | D-Carnitine [periplasm] + H+ [periplasm] ⇌ D-Carnitine [cytosol] + H+ [cytosol] | several | - | proP [ECW_m4471] | -
CRNt8pp: L-carnitine/D-carnitine antiporter (periplasm) | D-Carnitine [cytosol] + L-Carnitine [periplasm] → D-Carnitine [periplasm] + L-Carnitine [cytosol] | several | - | caiT [ECW_m0040] | -
FORt2pp: Formate transport via proton symport (uptake only, periplasm) | Formate [periplasm] + H+ [periplasm] → Formate [cytosol] + H+ [cytosol] | several | - | focA [ECW_m1014] or focB [ECW_m2715] | -
FORtppi: Formate transport via diffusion (cytoplasm to periplasm) | Formate [cytosol] → Formate [periplasm] | several | - | focA [ECW_m1014] or focB [ECW_m2715] | -
GTHRDabc2pp: Glutathione export via ABC system (cytoplasm to periplasm) | ATP [cytosol] + Reduced glutathione [cytosol] + H2O [cytosol] → ADP [cytosol] + Reduced glutathione [periplasm] + H+ [cytosol] + Phosphate [cytosol] | several | - | cydC [ECW_m0996] and cydD [ECW_m0997] | -
GTHRDabcpp: Reduced glutathione via ABC system (periplasm) | ATP [cytosol] + Reduced glutathione [periplasm] + H2O [cytosol] → ADP [cytosol] + Reduced glutathione [cytosol] + H+ [cytosol] + Phosphate [cytosol] | several | - | gsiA [ECW_m0887] and gsiB [ECW_m0888] and gsiC [ECW_m0889] and gsiD [ECW_m0890] | -
INDOLEt2pp: Indole transport via proton symport, irreversible (periplasm) | H+ [cytosol] + Indole [cytosol] → H+ [periplasm] + Indole [periplasm] | several | - | (acrE [ECW_m3531] and acrF [ECW_m3532]) and tolC [ECW_m3301] | -
INDOLEt2rpp: Indole transport via proton symport, reversible (periplasm) | H+ [periplasm] + Indole [periplasm] ⇌ H+ [cytosol] + Indole [cytosol] | several | - | mtr [ECW_m3431] | -
LCTSt3ipp: Lactose transport via proton aniport (periplasm) | H+ [periplasm] + Lactose [cytosol] → H+ [cytosol] + Lactose [periplasm] | several | - | setB [ECW_m2371] or setA [ECW_m0070] or nepI [ECW_m1657] | -
LCTStpp: Lactose transport via proton symport (periplasm) | H+ [periplasm] + Lactose [periplasm] ⇌ H+ [cytosol] + Lactose [cytosol] | several | - | lacY [ECW_m0421] | -
MELIBt2pp: Melibiose transport in via symport (periplasm) | H+ [periplasm] + Melibiose [periplasm] → H+ [cytosol] + Melibiose [cytosol] | several | - | melB [ECW_m4480] | -
MELIBt3ipp: Melibiose transport in via antiport (periplasm) | H+ [periplasm] + Melibiose [cytosol] → H+ [cytosol] + Melibiose [periplasm] | several | - | nepI [ECW_m1657] | -
SPMDabcpp: Spermidine transport via ABC system (periplasm) | ATP [cytosol] + H2O [cytosol] + Spermidine [periplasm] → ADP [cytosol] + H+ [cytosol] + Phosphate [cytosol] + Spermidine [cytosol] | several | 3.6.3.31 | (potA [ECW_m1234] and potB [ECW_m1233] and potC [ECW_m1232] and potD [ECW_m1231]) or (ydcS [ECW_m1568] and ydcT [ECW_m1569] and ydcU [ECW_m1570] and ydcV [ECW_m1571]) | -
SPMDt3pp: Spermidine transport out via proton antiport (periplasm) | H+ [periplasm] + Spermidine [cytosol] → H+ [cytosol] + Spermidine [periplasm] | several | - | mdtI [ECW_m1764] and mdtJ [ECW_m1765] | -
THRabcpp: L-threonine transport via ABC system (periplasm) | ATP [cytosol] + H2O [cytosol] + L-Threonine [periplasm] → ADP [cytosol] + H+ [cytosol] + Phosphate [cytosol] + L-Threonine [cytosol] | several | - | livF [ECW_m3713] and livG [ECW_m3714] and livH [ECW_m3716] and livJ [ECW_m3721] and livM [ECW_m3715] | -
THRt2pp: L-threonine efflux transport via proton antiport (periplasm) | H+ [periplasm] + L-Threonine [cytosol] → H+ [cytosol] + L-Threonine [periplasm] | several | - | rhtA [ECW_m0869] or rhtC [ECW_m4125] | -
THRt2rpp: L-threonine reversible transport via proton symport (periplasm) | H+ [periplasm] + L-Threonine [periplasm] ⇌ H+ [cytosol] + L-Threonine [cytosol] | several | - | tdcC [ECW_m3385] | -
THRt4pp: L-threonine  via sodium symport (periplasm) | Sodium [periplasm] + L-Threonine [periplasm] → Sodium [cytosol] + L-Threonine [cytosol] | several | - | sstT [ECW_m3356] | -